fucoidan degradation locus of Wenyingzhuangia fucanilytica strain CZ1127 (PUL0727)
============================================================

Experimentally studied polysaccharide utilization locus (dbCAN-PUL).
Substrate: fucoidan
Direction: degradation
Organism: Wenyingzhuangia fucanilytica strain CZ1127
Genome: NZ_CP014224.1, 1788619-1841724
Loci: AXE80_RS07320-AXE80_RS07465 (AXE80_07305-AXE80_07450)
Evidence: SDS-PAGE, NMR, enzyme activity assay, size-exclusion chromatography (SEC)
PMID: 38203394
CAZyme families: GH107,GH117,GH141,GH168,GH29,GH43_2,GH95
Paper: The Discovery of the Fucoidan-Active Endo-1-->4-alpha-L-Fucanase of the GH168 Family, Which Produces Fucoidan Derivatives with Regular Sulfation and Anticoagulant Activity. 38203394, Int J Mol Sci. 2023 Dec 22;25(1):218. doi: 10.3390/ijms25010218.

Sulfated polysaccharides of brown algae, fucoidans, are known for their anticoagulant properties, similar to animal heparin. Their complex and irregular structure is the main bottleneck in standardization and in defining the relationship between their structure and bioactivity. Fucoidan-active enzymes can be effective tools to overcome these problems. In the present work, we identified the gene fwf5 encoding the fucoidan-active endo-fucanase of the GH168 family in the marine bacterium Wenyingzhuangia fucanilytica CZ1127(T). The biochemical characteristics of the recombinant fucanase FWf5 were investigated. Fucanase FWf5 was shown to catalyze the endo-type cleavage of the 1-->4-O-glycosidic linkages between 2-O-sulfated alpha-L-fucose residues in fucoidans composed of the alternating 1-->3- and 1-->4-linked residues of sulfated alpha-L-fucose. This is the first report on the endo-1-->4-alpha-L-fucanases (EC 3.2.1.212) of the GH168 family. The endo-fucanase FWf5 was used to selectively produce high- and low-molecular-weight fucoidan derivatives containing either regular alternating 2-O- and 2,4-di-O-sulfation or regular 2-O-sulfation. The polymeric 2,4-di-O-sulfated fucoidan derivative was shown to have significantly greater in vitro anticoagulant properties than 2-O-sulfated derivatives. The results have demonstrated a new type specificity among fucanases of the GH168 family and the prospects of using such enzymes to obtain standard fucoidan preparations with regular sulfation and high anticoagulant properties.

Genes in order:

AXE80_RS07320, 1-2403 (-): CAZyme, GH107
AXE80_RS07325, 2569-5220 (-): CAZyme, GH107
AXE80_RS07330, 5595-7751 (-): CAZyme, GH141
AXE80_RS07335, 7766-9385 (-): CAZyme, GH43_2
AXE80_RS07340, 9397-10251 (-): hypothetical protein
AXE80_RS07345, 10288-12660 (-): CAZyme, GH141
AXE80_RS07350, 12673-14160 (-): arylsulfatase
AXE80_RS07355, 14190-15755 (-): sulfatase family protein
AXE80_RS07360, 15799-18024 (-): CAZyme, GH141
AXE80_RS07365, 18028-19146 (-): CAZyme, GH29
AXE80_RS07370, 19164-21869 (-): CAZyme, GH95
AXE80_RS07375, 22045-22494 (-): glycoside hydrolase N-terminal domain-containing protein
AXE80_RS07380, 22531-23700 (-): CAZyme, GH168
AXE80_RS07385, 23732-25294 (-): CAZyme, GH29
AXE80_RS07390, 25334-26377 (-): CAZyme, GH117
AXE80_RS07395, 26392-28233 (-): CAZyme, GH29
AXE80_RS07400, 28243-30030 (-): arylsulfatase
AXE80_RS07405, 30452-32128 (-): transporter, TC 8.A.46.1.3
AXE80_RS07410, 32152-35343 (-): transporter, TC 1.B.14.6.1
AXE80_RS07415, 35375-36865 (-): sulfatase
AXE80_RS07420, 36870-37736 (-): SGNH/GDSL hydrolase family protein
AXE80_RS07425, 37751-39235 (-): CAZyme, GH29
AXE80_RS07430, 39267-40718 (-): sulfatase
AXE80_RS07435, 41020-43923 (-): CAZyme, GH107
AXE80_RS07440, 44316-46715 (-): CAZyme, GH107
AXE80_RS07445, 46856-47794 (-): T9SS type A sorting domain-containing protein
AXE80_RS07450, 47829-48917 (-): alpha/beta hydrolase fold domain-containing protein
AXE80_RS07455, 48992-49342 (-): hypothetical protein
AXE80_RS07460, 49481-51292 (-): arylsulfatase
AXE80_RS07465, 51328-53106 (-): CAZyme, GH29